Pathway figure: Coronary Large Conductance Ca2+-Activated K+ Channel Dysfunction in Diabetes Mellitus
Paper: Coronary Large Conductance Ca2+-Activated K+ Channel Dysfunction in Diabetes Mellitus. Tong Lu, et al. Front Physiol. 2021;12:750618. PMC8567020, F5

Caption: Regulation of BK-β1 expression by NFATc3 signaling. Calcineurin is a Ca2+/calmodulin (CaM)-activated phosphatase. In the membranes of vascular SMCs, AKAP150 proteins anchor calcineurin (CaN) with PKA and L-type Ca2+ channels (Cav1.2) to form dynamic Ca2+signaling complexes. L-type Ca2+ channel activity is upregulated by PKA, which increases Ca2+ influx. Upon Ca2+ binding to calmodulin, calcineurin is activated, which then dephosphorylates NFATc3 and promotes NFATc3 nuclear translocation, inhibiting BK-β1 mRNA expression. In DM, the activity of the AKAP150-NFATc3 signaling pathway is upregulated, resulting in enhanced suppression of BK-β1 expression and impaired BK channel function in vascular SMCs. The symbol “p” represents protein phosphorylation.
